# YhgD - Bacillales

Organism: Bacillales
Source: RegPrecise 3
Regulator type: Transcription factor
Genomes: Bacillus subtilis subsp. subtilis str. 168 (2 genes); Bacillus cereus ATCC 14579 (2 genes); Geobacillus kaustophilus HTA426 (3 genes); Bacillus halodurans C-125 (2 genes); Bacillus licheniformis DSM 13 (2 genes); Bacillus pumilus SAFR-032 (2 genes); Paenibacillus sp. JDR-2 (2 genes); Bacillus amyloliquefaciens FZB42 (2 genes); Anoxybacillus flavithermus WK1 (1 genes)
Most common sites: TGACTAAAATGTTCAAACGGTCA, TGACTATATTATCCAATTGGTCA, TGACCAAATGAACAATGCGGTCA, TGACTATATGAACATTTTGGTCA, TGACCAAATTGTTCATTTAGTCA, TGACCATACGGACAATTTGGTCA

Regulated gene orthologs, most conserved first:
- yhgE (Predicted membrane protein): 9 of 9 genomes (BSU10160, BC1078, GK0665, BH2146, BLi01096, BPUM_0962, Pjdr2_1196, RBAM_010390, Aflv_2276)
- yhgD (Transcriptional regulator, TetR family): 8 of 9 genomes (BSU10150, BC1077, GK0664, BH2145, BLi01095, BPUM_0961, Pjdr2_1195, RBAM_010380)

Regulator family: TetR
